Role of tPA in the proliferative signaling and Wnt/Beta-catenin signaling
tPA promotes the proliferation of lung fibroblasts and activates the Wnt/β-catenin signaling pathway in idiopathic pulmonary fibrosis. Ling Chen, et al. Cell Cycle. 2019;18(22):3137-3146. PMC6816394, F5

Schematic representation of role of tPA in the proliferative signaling and Wnt/β-catenin signaling.

Possible Homo sapiens genes, matched automatically to the figure's text: GSK3B, CTNNB1, CCND1
